Text mining of the figure suggests these Homo sapiens genes: ATF6, DDB2, XBP1, ATF4, DNAJB11, DNAJB9, HSPA5, PDIA2, HSP90B1, PDIA3, E2F1, ATRIP, ATR, FANCD2, BRCA2, RAD51, RAD50, SEC23A, MAN1B1, GANAB, UGGT1, KDELR1, USO1, B4GALT4
Text mining of the figure suggests these Mus musculus genes: gs, Gs, Atf6, Ddb2, Xbp1, Atf4, Dnajb11, Dnajb9, Hspa5, Pdia2, Hsp90b1, Pdia3, E2f1, Atrip, Atr, Fancd2, Brca2, Rad51, Rad50, Sec23a, Man1b1, Ganab, Uggt1, Kdelr1, Uso1, B4galt4

Caption: Diversity of UPR and DNA damage response in different host lineages(A) Heatmap showing differences in RNA expression and CNV for genes involved in different function of UPR including chaperone-mediated protein folding, ERAD, and glycosylation. Note that the MK-1 GS−/− cell line exhibited significantly upregulated expression at both DNA and RNA levels across all subsystems.(B) Gene set enrichment analysis of representative gene set for UPR showing enriched UPR in MK-1 GS−/− compared with MK-2 GS−/− cell line. UPR pathway schematic showing upregulation of genes involved in protein folding, lipid biogenesis, ERAD, and glycosylation in MK-1 GS−/− cell line (thermometer-1) compared with MK-2 GS−/− (thermometer-2). (C) Heatmap showing differences in gene expression and CNV for genes involved in DNA repair. Genes are categorized by the distinct repair pathway. Note that MK-1 GS−/− cell line exhibited increased homologous recombination (HR) but not other pathways such as base excision repair (BER), nucleotide excision repair (NER), mismatch repair (MMR), or nonhomologous end joining (NHEJ). (D) Gene set enrichment analysis of representative gene set for homologous recombination (HR) genes in MK-1 GS−/− compared with MK-2 GS−/− cell line. A schematic depicting the HR pathway in MK-1 GS−/− cell line (thermometer-1) compared with MK-2 GS−/− (thermometer-2). Red and blue thermometers represent upregulation and downregulation of mRNA level, respectively. All CNV and RNA differential expression were compared with CHO-K1 LC78. See also for cell phenotype relating to genetic changes.
Paper: Chromosomal instability drives convergent and divergent evolution toward advantageous inherited traits in mammalian CHO bioproduction lineages. Steve Huhn, et al. iScience. 2022 Apr 15;25(4):104074. PMC8958363, F7
Pathway figure: Chromosomal instability drives convergent and divergent evolution toward advantageous inherited traits in mammalian CHO bioproduction lineages
